taurohyocholate(out) + 2 Na(+)(out) = taurohyocholate(in) + 2 Na(+)(in)
Rhea reaction RHEA:72171

Left side:
- taurohyocholate (outside): CHEBI:58874; formula C26H44NO7S, charge -1; SMILES C[C@H](CCC(=O)NCCS(=O)(=O)[O-])[C@H]1CC[C@H]2[C@@H]3[C@H](O)[C@H](O)[C@@H]4C[C@H](O)CC[C@]4(C)[C@H]3CC[C@]12C
- 2 x Na(+) [sodium(1+)] (outside): CHEBI:29101; formula Na, charge 1; SMILES [Na+]
Right side:
- taurohyocholate (inside): CHEBI:58874; formula C26H44NO7S, charge -1; SMILES C[C@H](CCC(=O)NCCS(=O)(=O)[O-])[C@H]1CC[C@H]2[C@@H]3[C@H](O)[C@H](O)[C@@H]4C[C@H](O)CC[C@]4(C)[C@H]3CC[C@]12C
- 2 x Na(+) [sodium(1+)] (inside): CHEBI:29101; formula Na, charge 1; SMILES [Na+]
Reaction SMILES (left to right): [H][C@@]12CC[C@]([H])([C@H](C)CCC(=O)NCCS(=O)(=O)[O-])[C@@]1(C)CC[C@]1([H])[C@@]3(C)CC[C@@H](O)C[C@@]3([H])[C@@H](O)[C@@H](O)[C@@]21[H].[Na+].[Na+]>>[H][C@@]12CC[C@]([H])([C@H](C)CCC(=O)NCCS(=O)(=O)[O-])[C@@]1(C)CC[C@]1([H])[C@@]3(C)CC[C@@H](O)C[C@@]3([H])[C@@H](O)[C@@H](O)[C@@]21[H].[Na+].[Na+]
Status: approved, transport across a membrane, chemically balanced.

Enzymes curated in Swiss-Prot (3 proteins, 3 organisms):
- Homo sapiens (Human): SLC10A1, Hepatic sodium/bile acid cotransporter (Q14973; by similarity)
- Mus musculus (Mouse): Slc10a1, Hepatic sodium/bile acid cotransporter (O08705; by similarity)
- Rattus norvegicus (Rat): Slc10a1, Hepatic sodium/bile acid cotransporter (P26435; by similarity)

Literature: PMID:10484607
